A human signalling or metabolic network element (an asterisk marks a variant)

Definition:
Tyr -- TAT >> HPD >> HGD*

Steps:
(1) Tyr (L-Tyrosine) is processed by TAT, then HPD.
(2) The mutant HGD* fails to act on the product of HPD.

Variants:
3081v1 (HGD*)  HGD deficiency

Metabolites:
L-Tyrosine (C00082)

Genes:
TAT; tyrosine aminotransferase (GeneID 6898)
HPD; 4-hydroxyphenylpyruvate dioxygenase (GeneID 3242)
HGD; homogentisate 1,2-dioxygenase (GeneID 3081)

Name of this network: HGD deficiency in tyrosine degradation
KEGG network element N00712, Homo sapiens
Type: Variant

Network maps:
Phenylalanine and tyrosine metabolism (nt06016)

Diseases:
Alkaptonuria (H00163)

References:
Vilboux T et al. Mutation spectrum of homogentisic acid oxidase (HGD) in alkaptonuria. Hum Mutat 30:1611-9 (2009) doi:10.1002/humu.21120
